UDP-alpha-D-glucuronate biosynthesis in Escherichia coli O157:H7

Class: Nucleotide-sugar biosynthesis

Sub-pathway: UDP-alpha-D-glucuronate from UDP-alpha-D-glucose
Step 1 of 1: UDP-glucose 6-dehydrogenase, gene ugd (Z3190), UniProt Q7DBF9, EC 1.1.1.22
  UDP-alpha-D-glucose + 2 NAD(+) + H2O = UDP-alpha-D-glucuronate + 2 NADH + 3 H(+) [RHEA:23596]
